Reaction: NAD+ + H2O + 4-Aminobutanal <-> NADH + H+ + 4-Aminobutanoate (SABIO-RK)

Escherichia coli: aminobutyraldehyde dehydrogenase (EC 1.2.1.19), patD (P77674). Source: Identification of Escherichia coli K12 YdcW protein as a gamma-aminobutyraldehyde dehydrogenase (PMID 16023116).
  NAD+ + H2O + 4-Aminobutanal => NADH + H+ + 4-Aminobutanoate; rate law Michaelis-Menten; pH 7.5, 25 °C; Km(4-Aminobutanal) 4.1e-05 ± 7e-06 M, kcat 7.683 ± 0.2833 s^-1, concentration(NAD+) 0.0005 M, concentration(unknown compound) 0.000375 to 0.0025 mg/ml, Vmax 0.0001513 ± 7e-06 mol s^-1 g^-1, concentration(4-Aminobutanal) 2.5e-05 to 0.01 M, kcat/Km(4-Aminobutanal) 1.875e+05 M^-1 s^-1
  4-Aminobutanal + H2O + NAD+ => NADH + 4-Aminobutanoate + H+; rate law Michaelis-Menten; pH 7.5, 25 °C; Vmax 0.0001112 ± 6e-06 mol s^-1 g^-1, concentration(NAD+) 2.5e-05 to 0.005 M, concentration(4-Aminobutanal) 0.0005 M, kcat/Km(NAD+) 1.045e+05 M^-1 s^-1, Km(NAD+) 5.4e-05 ± 1e-05 M, concentration(unknown compound) 0.000375 to 0.0025 mg/ml, kcat 5.65 ± 0.2333 s^-1
Homo sapiens: aminobutyraldehyde dehydrogenase (EC 1.2.1.19).
  NAD+ + 4-Aminobutanal + H2O => 4-Aminobutanoate + H+ + NADH; rate law Michaelis-Menten; recombinant; pH 7.4, 37 °C; concentration(NAD+) 0.0005 M, Km(4-Aminobutanal) 2.8e-05 M
Homo sapiens: aminobutyraldehyde dehydrogenase (EC 1.2.1.19), ALDH9A1 (P49189). Source: Kinetic and structural analysis of human ALDH9A1 (PMID 30914451).
  H2O + NAD+ + 4-Aminobutanal => H+ + NADH + 4-Aminobutanoate; rate law Michaelis-Menten; recombinant; 30 °C; Km(4-Aminobutanal) 6.7e-05 ± 7e-06 M, concentration(4-Aminobutanal) 0 to 0.001 M, concentration(NAD+) 0.001 M, Vmax 1.8e-06 ± 1e-07 mol s^-1 g^-1
Homo sapiens: aminobutyraldehyde dehydrogenase (EC 1.2.1.19), ALDH9A1 (P49189). Source: Aldehyde dehydrogenase from adult human brain that dehydrogenates gamma-aminobutyraldehyde: purification, characterization, cloning and distribution (PMID 8645224).
  NAD+ + 4-Aminobutanal + H2O => 4-Aminobutanoate + H+ + NADH; tissue brain; rate law Michaelis-Menten; pH 7.4, 25 °C; Km(4-Aminobutanal) 7e-06 M, Vmax 2.333e-05 mol s^-1 g^-1, concentration(NAD+) 0.0005 M, concentration(4-Aminobutanal) 0.0005 M
  4-Aminobutanal + NAD+ + H2O => H+ + 4-Aminobutanoate + NADH; tissue brain; rate law Michaelis-Menten; pH 8, 37 °C; Km(4-Aminobutanal) 7e-05 M, concentration(NAD+) 0.0025 M
Homo sapiens: aldehyde dehydrogenase (NAD+) (EC 1.2.1.3).
  NAD+ + H2O + 4-Aminobutanal => NADH + H+ + 4-Aminobutanoate; rate law Michaelis-Menten; pH 7.4; Vmax 3.333e-05 mol s^-1 g^-1, concentration(4-Aminobutanal) 7e-06 to 6.6e-05 M, Km(4-Aminobutanal) 1.38e-05 M, concentration(NAD+) 0.0005 M
  NAD+ + 4-Aminobutanal + H2O => NADH + H+ + 4-Aminobutanoate; rate law Michaelis-Menten; pH 7.4; concentration(NAD+) 0.0005 M, Vmax 2.333e-05 mol s^-1 g^-1, Km(4-Aminobutanal) 8e-06 M, concentration(4-Aminobutanal) 7e-06 to 6.6e-05 M
  NAD+ + H2O + 4-Aminobutanal => H+ + NADH + 4-Aminobutanoate; rate law Michaelis-Menten; pH 7.4; Vmax 2.833e-05 mol s^-1 g^-1, concentration(4-Aminobutanal) 0.0003 M, concentration(NAD+) 7e-06 to 0.000109 M, Km(NAD+) 1.36e-05 M
  NAD+ + H2O + 4-Aminobutanal => H+ + NADH + 4-Aminobutanoate; rate law Michaelis-Menten; pH 7.4; Km(NAD+) 1.49e-05 M, concentration(NAD+) 7e-06 to 0.000109 M, Vmax 1.833e-05 mol s^-1 g^-1, concentration(4-Aminobutanal) 0.0003 M
  H2O + 4-Aminobutanal + NAD+ => NADH + H+ + 4-Aminobutanoate; pH 7.4; Km(NAD+) 6e-05 M, Km(4-Aminobutanal) 0.00076 M
  NAD+ + 4-Aminobutanal + H2O => H+ + NADH + 4-Aminobutanoate; pH 7.4; Km(4-Aminobutanal) 0.000512 M, Km(NAD+) 7.4e-05 M
  NAD+ + 4-Aminobutanal + H2O => NADH + 4-Aminobutanoate + H+; rate law Michaelis-Menten; pH 7.4, 25 °C; concentration(4-Aminobutanal) 0 to 0.0001 M, Km(4-Aminobutanal) 1.3e-05 M, concentration(NAD+) 0.0005 M, Vmax 6.783e-06 mol s^-1 g^-1
Homo sapiens: aldehyde dehydrogenase (NAD+) (EC 1.2.1.3). Source: Human aldehyde dehydrogenase: metabolism of putrescine and histamine (PMID 3324802).
  NAD+ + H2O + 4-Aminobutanal => NADH + H+ + 4-Aminobutanoate; tissue liver; rate law Michaelis-Menten; pH 7.4, 25 °C; Km(4-Aminobutanal) 0.0004 to 0.0007 M, concentration(NAD+) 0.001 M
  NAD+ + 4-Aminobutanal + H2O => H+ + NADH + 4-Aminobutanoate; tissue liver; rate law Michaelis-Menten; pH 7.4, 25 °C; Km(4-Aminobutanal) 0.00076 M, concentration(NAD+) 0.0005 M, Vmax 2.167e-06 mol s^-1 g^-1
  H2O + NAD+ + 4-Aminobutanal => NADH + 4-Aminobutanoate + H+; tissue liver; rate law Michaelis-Menten; pH 7.4, 25 °C; concentration(4-Aminobutanal) 0.002 M, Km(NAD+) 7.2e-05 M
Homo sapiens: aldehyde dehydrogenase (NAD+) (EC 1.2.1.3), ALDH2 (P05091). Source: Human aldehyde dehydrogenase: metabolism of putrescine and histamine (PMID 3324802).
  NAD+ + 4-Aminobutanal + H2O => 4-Aminobutanoate + H+ + NADH; tissue liver; rate law Michaelis-Menten; pH 7.4, 25 °C; Km(4-Aminobutanal) 0.0004 to 0.0007 M, concentration(NAD+) 0.001 M
  4-Aminobutanal + H2O + NAD+ => H+ + NADH + 4-Aminobutanoate; tissue liver; rate law Michaelis-Menten; pH 7.4, 25 °C; Vmax 2.5e-06 mol s^-1 g^-1, concentration(NAD+) 0.0005 M, Km(4-Aminobutanal) 0.000512 M
  4-Aminobutanal + H2O + NAD+ => NADH + 4-Aminobutanoate + H+; tissue liver; rate law Michaelis-Menten; pH 7.4, 25 °C; concentration(4-Aminobutanal) 0.002 M, Km(NAD+) 6.6e-05 M
Homo sapiens: aldehyde dehydrogenase (NAD+) (EC 1.2.1.3), ALDH9A1 (P49189). Source: Mechanism of inhibition of aldehyde dehydrogenase by citral, a retinoid antagonist (PMID 10411631).
  NAD+ + H2O + 4-Aminobutanal => H+ + NADH + 4-Aminobutanoate; tissue liver; inhibited by Citral; rate law Noncompetitive inhibition; pH 7.4, 25 °C; concentration(4-Aminobutanal) 5e-06 to 0.0001 M, Ki(Citral) 4.6e-07 M, Ki(Citral) 8e-08 M, Km(4-Aminobutanal) 4e-06 M, concentration(unknown compound) 3e-08 to 4e-08 M, concentration(Citral) 0 to 1e-05 M, concentration(NAD+) 0.0005 M
  NAD+ + H2O + 4-Aminobutanal => H+ + 4-Aminobutanoate + NADH; tissue liver; inhibited by Citral; rate law Noncompetitive inhibition; pH 7.4, 25 °C; concentration(Citral) 0 to 1e-05 M, concentration(NAD+) 0.0005 M, Ki(Citral) 1.3e-07 M, Ki(Citral) 7.6e-07 M, concentration(unknown compound) 3e-08 to 4e-08 M, Km(4-Aminobutanal) 4e-06 M, concentration(4-Aminobutanal) 2.5e-05 to 0.001 M
Homo sapiens: aldehyde dehydrogenase (NAD+) (EC 1.2.1.3), ALDH9A1 (P49189). Source: Human aldehyde dehydrogenase. Activity with aldehyde metabolites of monoamines, diamines, and polyamines (PMID 2071588).
  4-Aminobutanal + NAD+ + H2O => H+ + 4-Aminobutanoate + NADH; tissue liver; rate law Michaelis-Menten; pH 7, 25 °C; kcat 2.55e-05 ± 1e-06 mol s^-1 g^-1, Km(4-Aminobutanal) 4.6e-06 ± 8e-07 M, concentration(4-Aminobutanal) 0 to 0.0001 M, concentration(NAD+) 0.0005 M, kcat/Km(4-Aminobutanal) 5.5 l g^-1 s^-1
Homo sapiens: aldehyde dehydrogenase (NAD+) (EC 1.2.1.3), ALDH9A1 (P49189). Source: Human aldehyde dehydrogenase: metabolism of putrescine and histamine (PMID 3324802).
  H2O + 4-Aminobutanal + NAD+ => NADH + H+ + 4-Aminobutanoate; tissue liver; rate law Michaelis-Menten; pH 7.4, 25 °C; concentration(NAD+) 0.0005 M, Km(4-Aminobutanal) 9e-06 M
Homo sapiens: aldehyde dehydrogenase (NAD+) (EC 1.2.1.3), ALDH9A1 (P49189). Source: Human aldehyde dehydrogenase E3 isozyme is a betaine aldehyde dehydrogenase (PMID 7646513).
  H2O + 4-Aminobutanal + NAD+ => NADH + H+ + 4-Aminobutanoate; tissue liver; rate law Michaelis-Menten; pH 7.4, 25 °C; Vmax 6.783e-06 mol s^-1 g^-1, concentration(4-Aminobutanal) 0.0003 M, concentration(NAD+) 0 to 0.0005 M, Km(NAD+) 8e-06 M
Homo sapiens: aldehyde dehydrogenase (NAD+) (EC 1.2.1.3), ALDH9A1 (P49189). Source: Aldehyde dehydrogenase from adult human brain that dehydrogenates gamma-aminobutyraldehyde: purification, characterization, cloning and distribution (PMID 8645224).
  H2O + NAD+ + 4-Aminobutanal => 4-Aminobutanoate + NADH + H+; tissue brain; rate law Michaelis-Menten; pH 7.4, 25 °C; concentration(4-Aminobutanal) 0.0005 M, Km(NAD+) 4e-06 M
Rattus norvegicus: With NAD(+) or NADP(+) as acceptor (EC 1.2.1), Q7M053. Source: Purification and characterization of a rat brain aldehyde dehydrogenase able to metabolize gamma-aminobutyraldehyde to gamma-aminobutyric acid (PMID 2375753).
  4-Aminobutanal + NAD+ + H2O => NADH + H+ + 4-Aminobutanoate; tissue brain; concentration(4-Aminobutanal) 0.002 M, specific enz. activity 7.5e-07 mol s^-1 g^-1, concentration(NAD+) 0.0025 M
  4-Aminobutanal + H2O + NAD+ => NADH + H+ + 4-Aminobutanoate; tissue brain; rate law Michaelis-Menten; recombinant; pH 8, 37 °C; Vmax/Km(4-Aminobutanal) 0.0075 l g^-1 s^-1, concentration(NAD+) 0.0025 M, concentration(4-Aminobutanal) 6.6e-05 to 0.002 M, Km(4-Aminobutanal) 0.000151 M, Vmax 1.14e-06 mol s^-1 g^-1
Rattus norvegicus: aminobutyraldehyde dehydrogenase (EC 1.2.1.19).
  4-Aminobutanal + NAD+ + H2O => 4-Aminobutanoate + NADH + H+; rate law Michaelis-Menten; recombinant; pH 7.4, 37 °C; concentration(NAD+) 0.0005 M, Km(4-Aminobutanal) 3.1e-05 M
Rattus norvegicus: aminobutyraldehyde dehydrogenase (EC 1.2.1.19). Source: Aldehyde dehydrogenase from rat intestinal mucosa: purification and characterization of an isozyme with high affinity for gamma-aminobutyraldehyde (PMID 10467734).
  NAD+ + 4-Aminobutanal + H2O => NADH + H+ + 4-Aminobutanoate; tissue intestinal mucosa; pH 7.4, 37 °C; concentration(NAD+) 0.001 M, Km(NAD+) 1.4e-05 M, Vmax/Km(4-Aminobutanal) 22.22 s^-1 g^-1, Km(4-Aminobutanal) 1.8e-05 ± 3e-06 M, Vmax 0.0004 ± 5e-05 M s^-1 g^-1, concentration(4-Aminobutanal) 0.001 M
  NAD+ + 4-Aminobutanal + H2O => 4-Aminobutanoate + H+ + NADH; tissue intestinal mucosa; pH 7.4, 37 °C; Vmax 0.0002917 ± 3.333e-05 M s^-1 g^-1, concentration(NAD+) 0.001 M, concentration(4-Aminobutanal) 0.001 M, Km(4-Aminobutanal) 8.1e-05 ± 1.5e-05 M, Vmax/Km(4-Aminobutanal) 3.6 s^-1 g^-1
Rattus norvegicus: aminobutyraldehyde dehydrogenase (EC 1.2.1.19), Aldh9a1 (Q9JLJ3). Source: Molecular and biochemical characterization of rat gamma-trimethylaminobutyraldehyde dehydrogenase and evidence for the involvement of human aldehyde dehydrogenase 9 in carnitine biosynthesis (PMID 10702312).
  NAD+ + H2O + 4-Aminobutanal => NADH + H+ + 4-Aminobutanoate; tissue liver; rate law Michaelis-Menten; pH 7.4, 37 °C; Km(4-Aminobutanal) 2.4e-05 M, concentration(NAD+) 0.0005 M